MNXR190214: Enterobacterial common antigen transferase (flippase, cytoplasm to periplasm)

Reaction: Undecaprenyl-diphospho N-acetylglucosamine-N-acetylmannosaminuronate-N-acetamido-4,6-dideoxy-D-galactose [side 1] = Undecaprenyl-diphospho N-acetylglucosamine-N-acetylmannosaminuronate-N-acetamido-4,6-dideoxy-D-galactose [side 2]
Mass and charge balanced. Transport between compartments.
Compounds:
- Undecaprenyl-diphospho N-acetylglucosamine-N-acetylmannosaminuronate-N-acetamido-4,6-dideoxy-D-galactose (MNXM1104103; biggM:unagamuf), C79H126N3O22P2, charge -3, SMILES CC(=O)NC1C(C)OC(OC2C(C(=O)[O-])OC(OC3C(CO)OC(OP(=O)([O-])OP(=O)([O-])OCC=C(C)CCC=C(C)CCC=C(C)CCC=C(C)CCC=C(C)CCC=C(C)CCC=C(C)CCC=C(C)CCC=C(C)CCC=C(C)CCC=C(C)C)C(NC(C)=O)C3O)C(NC(C)=O)C2O)C(O)C1O

The same reaction in each source database:
- BiGG ECAtpp (Enterobacterial common antigen transferase (flippase, cytoplasm to periplasm)): Undecaprenyl-diphospho N-acetylglucosamine-N-acetylmannosaminuronate-N-acetamido-4,6-dideoxy-D-galactose [periplasm] = Undecaprenyl-diphospho N-acetylglucosamine-N-acetylmannosaminuronate-N-acetamido-4,6-dideoxy-D-galactose [cytosol]
